Organism: Halorubrum lacusprofundi (strain ATCC 49239 / DSM 5036 / JCM 8891 / ACAM 34)

Sub-pathway: L-seryl-tRNA(Sec) from L-serine and tRNA(Sec)
Step 1 of 1: Serine--tRNA ligase, gene serS (Hlac_2073), UniProt B9LQZ7, EC 6.1.1.11
  tRNA(Ser) + L-serine + ATP = L-seryl-tRNA(Ser) + AMP + diphosphate + H(+) [RHEA:12292]
  tRNA(Sec) + L-serine + ATP = L-seryl-tRNA(Sec) + AMP + diphosphate + H(+) [RHEA:42580]
  Location: Cytoplasm
  Evidence for the pathway: by sequence model

Pathway: selenocysteinyl-tRNA(Sec) biosynthesis (aminoacyl-trna biosynthesis) in Halorubrum lacusprofundi (strain ATCC 49239 / DSM 5036 / JCM 8891 / ACAM 34).
